Candidate Homo sapiens genes, from OCR of the figure and alias matching: TRAF6, CD55, IL1B, CFH, CD46, IRAK2, CD59

Caption: Overview of the regulation pathway from HBV infection to complement activation. HBx/HBV and several other viruses, such as Epstein-Barr virus (EBV), human T-cell lymphotropic virus 1 (HTLV-1), and vesicular stomatitis virus (VSV), as well as immune activators such as lipopolysaccharide (LPS) and interleukin 1β (IL-1β), can induce miR-146a expression by activating NF-κB signaling. miR-146a suppresses the expression of CFH, as well as multiple other genes, by binding to the 3' UTRs of its targets. Together with several other negative regulators of complement activation, CFH inhibits the formation of C3 convertase (C3bBb), thus inhibiting constitutive complement activation via the alternative pathway. HBx may also enhance the expression of CD59 and CD46, while HBc may inhibit CD59 expression. The HBx–miR-146a–CFH–complement activation pathway could play a central role in chronic HBV infection-related liver inflammation.
Paper: Upregulation of MicroRNA-146a by Hepatitis B Virus X Protein Contributes to Hepatitis Development by Downregulating Complement Factor H. Jun-Feng Li, et al. mBio. 2015 Mar-Apr;6(2):e02459-14. PMC4453536, F8
Pathway figure: Regulation pathway from HBV infection to complement activation
